Caption: Simplified graphical representation of the alpha-linolenic acid metabolism (modified from Kyoto Encyclopedia of Genes and Genomes [KEGG] reference pathway). Boxes represent the identified candidate genes relevant to trace metal element adaptation in Arabidopsis halleri, names without boxes are substrates and products. Each arrow represents one enzymatic step.
Paper: Transmembrane transport and stress response genes play an important role in adaptation of Arabidopsis halleri to metalliferous soils. Christian Sailer, et al. Sci Rep. 2018;8:16085. PMC6208402, F5
Pathway figure: Simplified graphical representation of the alpha-linolenic acid metabolism (modified from Kyoto Encyclopedia of Genes and Genomes [KEGG] reference pathway)
